Reaction: Na(+) [side 1] + L-isoleucine [side 1] + L-methionine [side 2] = Na(+) [side 2] + L-isoleucine [side 2] + L-methionine [side 1]
Mass and charge balanced. Transport between compartments.

The same reaction in each source database:
- BiGG: L-Isoleucine [cytosol] + Sodium [cytosol] + L-Methionine [extracellular] = L-Methionine [cytosol] + L-Isoleucine [extracellular] + Sodium [extracellular]
- VMH: Sodium [extracellular] + L-methionine [cytosol] + L-isoleucine [extracellular] => Sodium [cytosol] + L-isoleucine [cytosol] + L-methionine [extracellular]

Names: Y+LAT2 Utilized transport

Source identifiers: BiGG r1901, VMH r1901
MetaNetX MNXR105813
